Possible Homo sapiens genes, matched automatically to the figure's text: CASP2, CASP14, CASP1, CASP3, CASP4, NFKB1, CASP12, CASP7, IL18, IL6, TNF, CASP5, CASP6, CASP8, IL16, CASP10, CASP9

Caption: Redding’s summary of RT and/or chemotherapy (CT)-induced oral mucositis pathobiology (). Redding has summarized the pathobiology phases of radiation-induced oral mucositis induced by RT and/or CT. In brief, initiation phase with RT and/or CT results in direct and lethal DNA damage, which leads to release of reactive oxygen species (ROS) from epithelial, vascular endothelial, fibroblasts, and tissue macrophages with cycles of amplifications. Within such primary damage response, the DNA damage and ROS lead to three major steps: (1) fibronectin breakdown that activates macrophages ending with stimulation of matrix metalloproteinase; (2) nuclear factor-κB (NF-κB) activation that stimulates the gene expression and release of pro-inflammatory cytokines, e.g., TNF-α, interleukin (IL)-1β, and IL-6; and (3) ceramide pathway through sphingomyelinase and ceramide synthase. The result will be more tissue injury and stimulated apoptosis. During the signal amplification phase, there is restimulation of tissue damage and apoptosis by the major pro-inflammatory cytokines (TNF-α, IL-1β, and IL-6), NF-κB-mediated gene expression, and ceramide and caspase pathways. During the ulceration and loss of the protective barrier, secondary infection adds more pro-inflammatory reactions and complicates the already existing inflammation before the healing phase starts by matrix signaling to basal epithelial cells to migrate, proliferate, and differentiate. Republished with the permission of Dr. Redding. (A) Initial phase, (B) primary damage phase, (C) signal amplification phase, and (D) ulcerative phase.
Paper: Radiation-Induced Oral Mucositis. Osama Muhammad Maria, et al. Front Oncol. 2017;7:89. PMC5439125, F2
Pathway figure: Redding’s summary of RT and/or chemotherapy (CT)-induced oral mucositis pathobiology ()
